Possible Mus musculus genes, matched automatically to the figure's text: fa, Mmp3, Mmp13

Caption: A. In the absence of SEPT9 upregulation, degradation of the ECM in cancer cells occurs at invadopodia (protrusions that assemble at the ventral side of cells). After synthesis, MMPs - mainly MMP2 and MMP9 (open mouth blue circles) - are directed to the endoplasmic reticulum (ER, light blue structure at the top of the cell) and after Golgi processing (pink large vesicular structures), MMPs are delivered to the plasma membrane primarily via exosome secretion. B. In SEPT9-overexpressing cells, septin filaments (red = SEPT9 and gray = other septins) assemble into a network directed to FAs. The septin network promotes the delivery of MMP3 and MMP13 (open mouth yellow circles) to FAs, which represents the main ECM degradation pathway in these cells. The mechanisms by which SEPT9 and possibly other septins promote MMP3 and MMP13 secretion at FAs remains to be elucidated (red question mark). Likewise, whether SEPT9 promotes the secretion of MMPs or ECM-degrading enzymes other than MMP3 and MMP13 at FAs requires further investigation.
Paper: Septin 9 isoforms promote tumorigenesis in mammary epithelial cells by increasing migration and ECM degradation through metalloproteinase secretion at focal adhesions. Jenna Marcus, et al. Oncogene. ;38(30):5839-5859. PMC6859949, Figure 8:
Pathway figure: Septin 9 isoforms promote tumorigenesis in mammary epithelial cells by increasing migration and ECM degradation through metalloproteinase secretion at focal adhesions.
